Reaction: NADH + (4S)-4-hydroxy-L-glutamate + 2 H(+) = L-4-hydroxyglutamate semialdehyde + NAD(+) + H2O
Mass and charge balanced.
Compounds:
- NADH (MNXM10; chebi:57945), C21H27N7O14P2, charge -2, SMILES NC(=O)C1=CN([C@@H]2O[C@H](COP(=O)([O-])OP(=O)([O-])OC[C@H]3O[C@@H](N4C=NC5=C4N=CN=C5N)[C@H](O)[C@@H]3O)[C@@H](O)[C@H]2O)C=CC1
- (4S)-4-hydroxy-L-glutamate (MNXM1371442; chebi:6331), C5H8NO5, charge -1, SMILES [NH3+][C@@H](C[C@@H](O)C(=O)[O-])C(=O)[O-]
- H(+) (MNXM1; mnx:PROTON), H, charge 1, SMILES [H+]
- L-4-hydroxyglutamate semialdehyde (MNXM2687; chebi:62637), C5H9NO4, charge 0, SMILES [NH3+][C@@H](C[C@@H](O)C=O)C(=O)[O-]
- NAD(+) (MNXM8; chebi:57540), C21H26N7O14P2, charge -1, SMILES NC(=O)C1=CC=C[N+]([C@@H]2O[C@H](COP(=O)([O-])OP(=O)([O-])OC[C@H]3O[C@@H](N4C=NC5=C4N=CN=C5N)[C@H](O)[C@@H]3O)[C@@H](O)[C@H]2O)=C1
- H2O (WATER; mnx:WATER), H2O, charge 0, SMILES [H]O[H]

The same reaction in each source database:
- BiGG: 2 H+ + Nicotinamide adenine dinucleotide - reduced + L erythro 4 Hydroxyglutamate C5H8NO5 = H2O H2O + Nicotinamide adenine dinucleotide + L 4 Hydroxyglutamate semialdehyde C5H9NO4
- BiGG: L erythro 4 Hydroxyglutamate C5H8NO5 + 2 H+ + Nicotinamide adenine dinucleotide - reduced = L 4 Hydroxyglutamate semialdehyde C5H9NO4 + H2O H2O + Nicotinamide adenine dinucleotide
- KEGG: L-erythro-4-Hydroxyglutamate + NADH + H+ <=> L-4-Hydroxyglutamate semialdehyde + NAD+ + H2O
- MetaCyc: L-4-hydroxyglutamate semialdehyde + NAD+ + H2O => erythro-4-hydroxy-L-glutamate + NADH + 2 H+
- Rhea: L-4-hydroxyglutamate semialdehyde + NAD(+) + H2O = (4S)-4-hydroxy-L-glutamate + NADH + 2 H(+)
- ModelSEED: NADH + 2 H+ + 4-Hydroxy-L-glutamate = H2O + NAD + L-4-Hydroxyglutamatesemialdehyde
- ModelSEED: H2O + NAD + L-4-Hydroxyglutamatesemialdehyde = NADH + 2 H+ + L-erythro-4-Hydroxyglutamate
- VMH: Water + Nicotinamide adenine dinucleotide + L-4-hydroxyglutamic semialdehyde => 2 h + Nicotinamide adenine dinucleotide - reduced + erythro-4-hydroxy-L-glutamate(1-)

Names: L 4 hydroxyglutamate semialdehyde dehydrogenase mitochondrial; L-erythro-4-hydroxyglutamate:NAD+ oxidoreductase; L-erythro-4-Hydroxyglutamate:NAD+ oxidoreductase; L-4-hydroxyglutamatesemialdehydedehydrogenase; R05051; L-4-hydroxyglutamate semialdehyde dehydrogenase, mitochondrial; 4HGLSDm; L-4-hydroxyglutamate semialdehyde dehydrogenase; rxn862_p; L-glutamate gamma-semialdehyde dehydrogenase
EC numbers: 1.2.1; 1.2.1.88 (L-glutamate gamma-semialdehyde dehydrogenase); 1.5.1.12 (Transferred entry: 1.2.1.88); 1.5.99.8 (Transferred entry: 1.5.5.2)
Source identifiers: BiGG 4HGLSD, BiGG 4HGLSDm, KEGG R05051, MetaCyc RXN-14472, Rhea 31243, ModelSEED rxn03424, ModelSEED rxn30330, ModelSEED rxn33493, VMH 4HGLSDm
MetaNetX MNXR95015
